Neuromast hair cell development enabled by abcb6a Drer
GO-CAM causal activity model. Organism: Danio rerio.
Gene products: abcb6a

Activities:
1. activity of abcb6a [mutant phenotype: PMID 39557842]
   is causally upstream of or within neuromast hair cell development [mutant phenotype: PMID 39557842]

2. activity of abcb6a [mutant phenotype: PMID 39557842]
   is causally upstream of or within otolith formation [mutant phenotype: PMID 39557842]